Reactions and enzymes of one metabolic pathway
- 5-hydroxybenzimidazole synthase (EC 4.1.99.23): Aminoimidazole ribotide + S-Adenosyl-L-methionine + Reduced acceptor <=> 5-Hydroxybenzimidazole + 5'-Deoxyadenosine + L-Methionine + Formate + Ammonia + Orthophosphate + Acceptor
   note: natural substrates, generic
   ids: MetaCyc RXN-17122
-  (EC 2.1.1);  (EC 2.1.1.M9): S-Adenosyl-L-methionine + 5-Hydroxybenzimidazole <=> S-Adenosyl-L-homocysteine + 5-Methoxybenzimidazole
   note: natural substrates
   ids: MetaCyc RXN-17123
-  (EC 2.1.1.M10): S-adenosyl-L-methionine + 5-methoxybenzimidazole = 5-methoxy-6-methylbenzimidazole + S-adenosyl-L-homocysteine + H+
   note: natural substrates
   ids: MetaCyc RXN-17124
Gene names in square brackets are Swiss-Prot proteins with that EC number.

Pathway: 5-methoxy-6-methylbenzimidazole biosynthesis (anaerobic) (MetaCyc pathway; reactions matched in BKMS-react)